MNXR179824: R_R05918_c

Reaction: hexadecanoyl-CoA (MNXM1106160) + (GlcN)1(Ino-P)1 (MNXM174065) = (GlcN)1(Ino(acyl)-P)1 (MNXM174056) + CoA (MNXM727276)
Not balanced or not checked.

The same reaction in each source database:
- ModelSEED rxn31480 (R_R05918_c): Palmitoyl-CoA + (GlcN)1(Ino-P)1 = CoA + (GlcN)1(Ino(acyl)-P)1
